EC 1.4.3.4: monoamine oxidase (BRENDA) (part 19 of 32)

IC50 (continued):
- 0.00298 mM for (E)-1-(2-chloroquinolin-3-yl)-N-(prop-2-yn-1-yl)methanimine (MAO A, pH not specified in the publication, temperature not specified in the publication); Homo sapiens [Jia 2010]
- 0.003 mM for 3-(3,4-dimethoxyphenyl)-1-phenyl-4,5-dihydro-1H-pyrazole (IC50: 0.003 mM, MAO-A); Bos taurus [Chimenti 2006b]
- 0.003 mM for 4-(1-phenyl-4,5-dihydro-1H-pyrazol-3-yl)phenol (IC50: 0.003 mM, MAO-B); Bos taurus [Chimenti 2006b]
- 0.00305 mM for (4Z)-1-benzyl-4-[(2E)-[(2-bromophenyl)methylidene]hydrazinylidene]-3,4-dihydro-2lambda6,1-benzothiazine-2,2(1H)-dione (pH and temperature not specified in the publication); Homo sapiens [Ahmad 2018]
- 0.00307 mM for 1-hydroxy-2-(4-methoxyphenyl)-2,3-dihydropyrrolo[3,4-f]indole-5,7(1H,6H)-dione (pH 7.4, 37°C); Homo sapiens [Chirkova 2018]
- 0.0031 mM for (2E)-2-[6-[(3-chlorobenzyl)oxy]-1-benzofuran-3(2H)-ylidene]-N-methylacetamide (isoform MAO-A, pH and temperature not specified in the publication); Rattus norvegicus [Pisani 2013]
- 0.00315 mM for 8-[(3-methoxybenzyl)oxy]-1,3,7-trimethyl-3,7-dihydro-1H-purine-2,6-dione (pH not specified in the publication, temperature not specified in the publication, MAO-B); Homo sapiens [Strydom 2010]
- 0.00317 mM for 3-acetyl-1-(acetyloxy)-2-(thiophen-2-yl)-1H-indole-5,6-dicarbonitrile (pH 7.4, 37°C); Homo sapiens [Chirkova 2018]
- 0.00318 mM for 3-(2-furyl)-2-(N-methylthiocarbamoyl)-3,3a,4,5,6,7-hexahydro-2H-indazol (pH 7.6, 37°C, MAO-A); Rattus norvegicus [Goekhan-Kelekci 2009]
- 0.0033 mM for 4-(aminomethyl)-2-oxo-2H-chromen-7-yl 3-chlorobenzenesulfonate (isoform MAO-B, pH and temperature not specified in the publication); Rattus norvegicus [Pisani 2013]
- 0.00348 mM for (E)-1-(2,3-dimethoxy-6-methylphenyl)-N-(prop-2-yn-1-yl)methanimine (MAO B, pH not specified in the publication, temperature not specified in the publication); Homo sapiens [Jia 2010]
- 0.0035 mM for 4-(2-hydrazinyl-1,3-oxazol-4-yl)benzene-1,2-diol (pH 7.4, temperature not specified in the publication); Homo sapiens [Qazi 2021]
- 0.00357 mM for 3-acetyl-1-(acetyloxy)-2-(4-methoxyphenyl)-1H-indole-5,6-dicarbonitrile (pH 7.4, 37°C); Homo sapiens [Chirkova 2018]
- 0.00358 mM for 3-(2-furyl)-2-(N-allylthiocarbamoyl)-3,3a,4,5,6,7-hexahydro-2H-indazol (pH 7.6, 37°C, MAO-B); Rattus norvegicus [Goekhan-Kelekci 2009]
- 0.0036 mM for 1-(4-(3-methoxyphenyl)thiazol-2-yl)-2-(naphthalen-1-ylmethylene)hydrazine (MAO A, pH 7.4, 37°C); Homo sapiens [Chimenti 2010b]
- 0.0036 mM for 4-[(benzylamino)methyl]-7-[(3-chlorobenzyl)oxy]-2H-chromen-2-one (pH 7.4, temperature not specified in the publication, MAO-B); Rattus norvegicus [Pisani 2009]
- 0.003689 mM for 2-(2-cyclohexylidenehydrazinyl)-4-(4-methylphenyl)-1,3-thiazole (MAO B, pH not specified in the publication, temperature not specified in the publication); Homo sapiens [Chimenti 2010a]
- 0.0037 mM for 1-(4-(3-methoxyphenyl)thiazol-2-yl)-2-(1-(pyridin-4-yl)-ethylidene)hydrazine (MAO A, pH 7.4, 37°C); Homo sapiens [Chimenti 2010b]
- 0.00372 mM for (4Z)-1-benzyl-4-[(2E)-(1-phenylethylidene)hydrazinylidene]-3,4-dihydro-2lambda6,1-benzothiazine-2,2(1H)-dione (pH and temperature not specified in the publication); Homo sapiens [Ahmad 2018]
- 0.00372 mM for 1,3,7-trimethyl-8-([3-(trifluoromethyl)benzyl]oxy)-3,7-dihydro-1H-purine-2,6-dione (pH not specified in the publication, temperature not specified in the publication, MAO-B); Homo sapiens [Strydom 2010]
- 0.0038 mM for 7-[(3-fluorobenzyl)oxy]-4-[(isopropylamino)methyl]-2H-chromen-2-one methanesulfonate (pH 7.4, temperature not specified in the publication, MAO-B); Rattus norvegicus [Pisani 2009]
- 0.00381 mM for 1-(4-(3-methoxyphenyl)thiazol-2-yl)-2-(1-(pyridin-3-yl)-ethylidene)hydrazine (MAO B, pH 7.4, 37°C); Homo sapiens [Chimenti 2010b]
- 0.00384 mM for N-(2-methyl-1H-indol-5-yl)benzamide (pH 7.4, 37°C, MAO-B); Homo sapiens [Prins 2010]
- 0.00388 mM for 2-(methyl[4-[(E)-(prop-2-yn-1-ylimino)methyl]phenyl]amino)ethanol (MAO A, pH not specified in the publication, temperature not specified in the publication); Homo sapiens [Jia 2010]
- 0.0039 mM for (E)-3-chlorocinnamic acid 2-oxo-2,3-dihydro-benzofuran-5-yl ester (pH 7.4, 37°C, MAO-A); Homo sapiens [Prins 2010]
- 0.00392 mM for toloxatone (pH 7.4, 37°C); Homo sapiens [Chirkova 2018]
- 0.00392 mM for toloxatone (pH and temperature not specified in the publication); Homo sapiens [Qhobosheane 2019]
- 0.003925 mM for 2-(2-cycloheptylidenehydrazinyl)-4-(4-methoxyphenyl)-1,3-thiazole (MAO A, pH not specified in the publication, temperature not specified in the publication); Homo sapiens [Chimenti 2010a]
- 0.00399 mM for 3-benzoyl-1-hydroxypyrrolo[3,4-f]indole-5,7(1H,6H)-dione (pH 7.4, 37°C); Homo sapiens [Chirkova 2018]
- 0.00401 mM for N-benzylprop-2-yn-1-amine (MAO A, pH not specified in the publication, temperature not specified in the publication); Homo sapiens [Jia 2010]
- 0.00405 mM for (2E)-3-chloro-3-(4-methylphenyl)-2-(6-nitro-1,3-dioxo-2,3-dihydro-1H-isoindol-5-yl)prop-2-enal (pH 7.4, 37°C); Homo sapiens [Chirkova 2018]
- 0.00405 mM for paragyline; Rattus norvegicus [Sunal 2007]
- 0.00405 mM for Pargyline (no preincubation, monoamine oxidase B); Rattus norvegicus [Palaska 2008]
- 0.00416 mM for Clorgyline (monoamine oxidase A); Rattus norvegicus [Palaska 2008]
- 0.0042 mM for (3E)-3-[2-(ethylamino)-2-oxoethylidene]-2,3-dihydro-1-benzofuran-6-yl 3-chlorobenzenesulfonate (isoform MAO-A, pH and temperature not specified in the publication); Rattus norvegicus [Pisani 2013]
- 0.0043 mM for 2-(7-[(3-hydroxybenzyl)oxy]-2-oxo-2H-chromen-4-yl)acetamide (pH 7.4, temperature not specified in the publication, MAO-A); Rattus norvegicus [Pisani 2009]
- 0.004327 mM for 4-[2-(2-cycloheptylidenehydrazinyl)-1,3-thiazol-4-yl]benzonitrile (MAO A, pH not specified in the publication, temperature not specified in the publication); Homo sapiens [Chimenti 2010a]
- 0.00439 mM for (E)-N-(prop-2-yn-1-yl)-1-(3,4,5-trimethoxyphenyl)methanimine (MAO B, pH not specified in the publication, temperature not specified in the publication); Homo sapiens [Jia 2010]
- 0.0044 mM for 4-(aminomethyl)-7-(benzyloxy)-2H-chromen-2-one (pH 7.4, temperature not specified in the publication, MAO-A); Rattus norvegicus [Pisani 2009]
- 0.00443 mM for 1-(4-(3-methoxyphenyl)thiazol-2-yl)-2-(propan-2-ylidene)hydrazine (MAO A, pH 7.4, 37°C); Homo sapiens [Chimenti 2010b]
- 0.004436 mM for 2-(2-cyclopentylidenehydrazinyl)-4-(4-fluorophenyl)-1,3-thiazole (MAO A, pH not specified in the publication, temperature not specified in the publication); Homo sapiens [Chimenti 2010a]
- 0.00459 mM for (2E)-3-chloro-2-(6-nitro-1,3-dioxo-2,3-dihydro-1H-isoindol-5-yl)-3-phenylprop-2-enal (pH 7.4, 37°C); Homo sapiens [Chirkova 2018]
- 0.004837 mM for 4-[2-(2-cyclohexylidenehydrazinyl)-1,3-thiazol-4-yl]benzonitrile (MAO A, pH not specified in the publication, temperature not specified in the publication); Homo sapiens [Chimenti 2010a]
- 0.00495 mM for (2E)-3-(4-chlorophenyl)-1-(2,4-dihydroxyphenyl)prop-2-en-1-one (pH 7.4, 37°C, MAO-A); Homo sapiens [Chimenti 2009b]
- 0.00496 mM for 1-thiocarbamoyl-3-(4-methoxyphenyl)-5-(2-chloro-3,4-dimethoxyphenyl)-4,5-dihydro-1H-pyrazole (no preincubation, monoamine oxidase A); Rattus norvegicus [Palaska 2008]
- 0.005 mM for N-benzyl-2-(7-[(3-chlorobenzyl)oxy]-2-oxo-2H-chromen-4-yl)-acetamide (pH 7.4, temperature not specified in the publication, MAO-B); Rattus norvegicus [Pisani 2009]
- 0.005025 mM for 2-(2-cycloheptylidenehydrazinyl)-4-(4-methoxyphenyl)-1,3-thiazole (MAO B, pH not specified in the publication, temperature not specified in the publication); Homo sapiens [Chimenti 2010a]
- 0.00507 mM for 1-(4-(3-methoxyphenyl)thiazol-2-yl)-2-(propan-2-ylidene)hydrazine (MAO B, pH 7.4, 37°C); Homo sapiens [Chimenti 2010b]
- 0.00518 mM for safinamide (isoform MAO-B, at pH 7.4, temperature not specified in the publication); Homo sapiens [Tzvetkov 2017]
- 0.00527 mM for (E)-1-(2,3-dimethoxy-6-methylphenyl)-N-(prop-2-yn-1-yl)methanimine (MAO A, pH not specified in the publication, temperature not specified in the publication); Homo sapiens [Jia 2010]
- 0.00536 mM for methyl 4'-[(E)-(prop-2-yn-1-ylimino)methyl]biphenyl-4-carboxylate (MAO A, pH not specified in the publication, temperature not specified in the publication); Homo sapiens [Jia 2010]
- 0.0054 mM for 4-[(methylamino)methyl]-2-oxo-2H-chromen-7-yl 3-chlorobenzenesulfonate (isoform MAO-A, pH and temperature not specified in the publication); Rattus norvegicus [Pisani 2013]
- 0.0054 mM for 7-(1,3-benzodioxol-5-ylmethoxy)-4-[(methylamino)methyl]-2H-chromen-2-one (pH 7.4, temperature not specified in the publication, MAO-A); Rattus norvegicus [Pisani 2009]
- 0.00547 mM for (2E)-3-chloro-2-(6-nitro-1,3-dioxo-2,3-dihydro-1H-isoindol-5-yl)-3-(thiophen-2-yl)prop-2-enal (pH 7.4, 37°C); Homo sapiens [Chirkova 2018]
- 0.005477 mM for 2-[2-(4-methylcyclohexylidene)hydrazinyl]-4-(4-methylphenyl)-1,3-thiazole (MAO B, pH not specified in the publication, temperature not specified in the publication); Homo sapiens [Chimenti 2010a]
- 0.00556 mM for 1-(4-(3-methoxyphenyl)thiazol-2-yl)-2-(1-(coumarin-3-yl)-ethylidene)hydrazine (MAO A, pH 7.4, 37°C); Homo sapiens [Chimenti 2010b]
- 0.0056 mM for (2E)-2-[(5-chloro-2-hydroxy-3-iodophenyl)methylidene]hydrazine-1-carboxamide (pH 7.4, temperature not specified in the publication); Homo sapiens [Qazi 2021]
- 0.00562 mM for (4Z)-1-benzyl-4-[(2E)-(cyclopentylmethylidene)hydrazinylidene]-3,4-dihydro-2lambda6,1-benzothiazine-2,2(1H)-dione (pH and temperature not specified in the publication); Homo sapiens [Ahmad 2018]
- 0.0057 mM for ethyl 4-hydroxy-3-methoxycinnamate (IC50: 0.0057 mM, monoamine oxidase B); Homo sapiens [Tao 2005]
- 0.005763 mM for 4-(4-methoxyphenyl)-2-[2-(4-methylcyclohexylidene)hydrazinyl]-1,3-thiazole (MAO A, pH not specified in the publication, temperature not specified in the publication); Homo sapiens [Chimenti 2010a]
- 0.006 mM for 7-[(3-chlorobenzyl)oxy]-4-[(methylamino)methyl]-2H-chromen-2-one (pH 7.4, temperature not specified in the publication, MAO-A); Rattus norvegicus [Pisani 2009]
- 0.006 mM for [2-(4-fluorophenyl)prop-2-en-1-yl]hydrazine; Homo sapiens [Dunkel 2008]
- 0.006182 mM for 4-(4-chlorophenyl)-2-(2-cycloheptylidenehydrazinyl)-1,3-thiazole (MAO A, pH not specified in the publication, temperature not specified in the publication); Homo sapiens [Chimenti 2010a]
- 0.00625 mM for 5-(4-chlorophenyl)-3-(4-fluorophenyl)-N-methyl-4,5-dihydro-1H-pyrazole-1-carbothioamide (isoform MAO-A, at pH 7.6 and 37°C); Rattus norvegicus [Koc 2014]
- 0.0063 mM for 2-[7-(benzyloxy)-2-oxo-2H-chromen-4-yl]propanamide (pH 7.4, temperature not specified in the publication, MAO-A); Rattus norvegicus [Pisani 2009]
- 0.00631 mM for 3-phenyl-9H-indeno[1,2-e][1,2,4]triazin-9-one (pH 7.4, 37°C); Rattus norvegicus [Carotti 2007]
- 0.00635 mM for 6-[(3-iodophenyl)methoxy]quinazolin-4(3H)-one (pH and temperature not specified in the publication); Homo sapiens [Qhobosheane 2019]
- 0.0065 mM for 2-chloro-N-(3-morpholinopropyl)nicotinamide (pH 7.4, 37°C, MAO-B); Rattus norvegicus [Shi 2010]
- 0.00656 mM for Iproniazide (MAO-A, pH not specified in the publication, temperature not specified in the publication); Homo sapiens [Alcaro 2010]
- 0.0067 mM for 1-thiocarbamoyl-3-(4-methoxyphenyl)-5-(3,4-dimethoxyphenyl)-4,5-dihydro-1H-pyrazole (no preincubation, monoamine oxidase A); Rattus norvegicus [Palaska 2008]
- 0.00672 mM for 1-(4-(3-methoxyphenyl)thiazol-2-yl)-2-(heptan-2-ylidene)hydrazine (MAO B, pH 7.4, 37°C); Homo sapiens [Chimenti 2010b]
- 0.00678 mM for 1-(4-(3-methoxyphenyl)thiazol-2-yl)-2-(furan-2-ylmethylene)hydrazine (MAO B, pH 7.4, 37°C); Homo sapiens [Chimenti 2010b]
- 0.0069 mM for 3-(4-methylphenyl)-1-phenyl-4,5-dihydro-1H-pyrazole (IC50: 0.0069 mM, MAO-A); Bos taurus [Chimenti 2006b]
- 0.00696 mM for N-(2-methyl-1H-indol-5-yl)cyclohexanecarboxamide (pH 7.4, 37°C, MAO-B); Homo sapiens [Prins 2010]
- 0.00697 mM for 1-(4-(3-methoxyphenyl)thiazol-2-yl)-2-(1-(coumarin-3-yl)-ethylidene)hydrazine (MAO B, pH 7.4, 37°C); Homo sapiens [Chimenti 2010b]
- 0.006994 mM for 4-[2-[2-(4-methylcyclohexylidene)hydrazinyl]-1,3-thiazol-4-yl]benzonitrile (MAO A, pH not specified in the publication, temperature not specified in the publication); Homo sapiens [Chimenti 2010a]
- 0.00716 mM for 4-(4-chlorophenyl)-2-(2-cyclopentylidenehydrazinyl)-1,3-thiazole (MAO A, pH not specified in the publication, temperature not specified in the publication); Homo sapiens [Chimenti 2010a]
- 0.00717 mM for (E)-1-phenyl-N-(prop-2-yn-1-yl)methanimine (MAO B, pH not specified in the publication, temperature not specified in the publication); Homo sapiens [Jia 2010]
- 0.0072 mM for 2-[1-acetyl-5-(3-methylphenyl)-4,5-dihydro-1H-pyrazol-3-yl]phenol (IC50: 0.0072 mM, MAO-B); Bos taurus [Chimenti 2006b]
- 0.0072 mM for 4-[1-acetyl-5-(4-methoxyphenyl)-4,5-dihydro-1H-pyrazol-3-yl]phenol (IC50: 0.0072 mM, MAO-B); Bos taurus [Chimenti 2006b]
- 0.007229 mM for 2-(2-cycloheptylidenehydrazinyl)-4-(2,4-difluorophenyl)-1,3-thiazole (MAO A, pH not specified in the publication, temperature not specified in the publication); Homo sapiens [Chimenti 2010a]
- 0.00732 mM for 1-hydroxy-3-(4-methylbenzoyl)pyrrolo[3,4-f]indole-5,7(1H,6H)-dione (pH 7.4, 37°C); Homo sapiens [Chirkova 2018]
- 0.0074 mM for 3-(4-bromophenyl)-1-phenyl-4,5-dihydro-1H-pyrazole (IC50: 0.0074 mM, MAO-A); Bos taurus [Chimenti 2006b]
- 0.0075 mM for 4-chloro-N-(3-morpholinopropyl)nicotinamide (pH 7.4, 37°C, MAO-A); Rattus norvegicus [Shi 2010]
- 0.007509 mM for 2-(2-cyclohexylidenehydrazinyl)-4-(4-methoxyphenyl)-1,3-thiazole (MAO A, pH not specified in the publication, temperature not specified in the publication); Homo sapiens [Chimenti 2010a]
- 0.00754 mM for Iproniazide (MAO-B, pH not specified in the publication, temperature not specified in the publication); Homo sapiens [Alcaro 2010]
- 0.00759 mM for iproniazid phosphate (pH and temperature not specified in the publication); Rattus norvegicus [Yang 2017]
- 0.00764 mM for N-(3,4-difluorophenyl)-2-methyl-2H-indazole-5-carboxamide (isoform MAO-A, at pH 7.4, temperature not specified in the publication); Homo sapiens [Tzvetkov 2017]
- 0.0077 mM for (2E)-3-(3-chlorophenyl)-N-(2-methyl-1H-indol-5-yl)prop-2-enamide (pH 7.4, 37°C, MAO-A); Homo sapiens [Prins 2010]
- 0.0077 mM for 3-chlorobenzoic acid 2-oxo-2,3-dihydro-benzofuran-5-yl ester (pH 7.4, 37°C, MAO-A); Homo sapiens [Prins 2010]
- 0.007883 mM for 2-(2-cyclopentylidenehydrazinyl)-4-phenyl-1,3-thiazole (MAO A, pH not specified in the publication, temperature not specified in the publication); Homo sapiens [Chimenti 2010a]
- 0.00797 mM for 2-(4-methylphenyl)-3-propanoyl-1-(propanoyloxy)-1H-indole-5,6-dicarbonitrile (pH 7.4, 37°C); Homo sapiens [Chirkova 2018]
- 0.008 mM for (-)-6-hydroxytrypargine (pH 7.4, 37°C, MAO-B); Homo sapiens [Saidemberg 2009]
- 0.008 mM for 2-[1-(4-chlorophenyl)-5-(2,3-dimethoxyphenyl)-4,5-dihydro-1H-pyrazol-3-yl]phenol (IC50: 0.008 mM, MAO-A); Bos taurus [Chimenti 2006b]
- 0.008 mM for 2-[7-(benzyloxy)-2-oxo-2H-chromen-4-yl]acetamide (pH 7.4, temperature not specified in the publication, MAO-A); Rattus norvegicus [Pisani 2009]
- 0.008 mM for 4-([benzyl(methyl)amino]methyl)-7-[(3-chlorobenzyl)oxy]-2Hchromen-2-one (pH 7.4, temperature not specified in the publication, MAO-B); Rattus norvegicus [Pisani 2009]
- 0.00808 mM for N-(3-chloro-4-fluorophenyl)-2-methyl-2H-indazole-5-carboxamide (isoform MAO-B, at pH 7.4, temperature not specified in the publication); Homo sapiens [Tzvetkov 2017]
- 0.008109 mM for 2-[2-(4-methylcyclohexylidene)hydrazinyl]-4-(4-methylphenyl)-1,3-thiazole (MAO A, pH not specified in the publication, temperature not specified in the publication); Homo sapiens [Chimenti 2010a]
- 0.00828 mM for (E)-1-(2-chloroquinolin-3-yl)-N-(prop-2-yn-1-yl)methanimine (MAO B, pH not specified in the publication, temperature not specified in the publication); Homo sapiens [Jia 2010]
- 0.0083 mM for 4-[2-(methylamino)-2-oxoethyl]-2-oxo-2H-chromen-7-yl 3-chlorobenzenesulfonate (isoform MAO-B, pH and temperature not specified in the publication); Rattus norvegicus [Pisani 2013]
- 0.00834 mM for 5-(4-chlorophenyl)-N-ethyl-3-(4-fluorophenyl)-4,5-dihydro-1H-pyrazole-1-carbothioamide (isoform MAO-A, at pH 7.6 and 37°C); Rattus norvegicus [Koc 2014]
- 0.0085 mM for 2-bromo-N-(2-morpholinoethyl)nicotinamide (pH 7.4, 37°C, MAO-A); Rattus norvegicus [Shi 2010]
- 0.008566 mM for isatin (inhibition of MAO-B); Homo sapiens [Van der Walt 2009]
- 0.0088 mM for 3-(2-furyl)-2-(N-phenylthiocarbamoyl)-3,3a,4,5,6,7-hexahydro-2H-indazol (pH 7.6, 37°C, MAO-A); Rattus norvegicus [Goekhan-Kelekci 2009]
- 0.00889 mM for benzoic acid 2-oxo-2,3-dihydro-benzofuran-5-yl ester (pH 7.4, 37°C, MAO-B); Homo sapiens [Prins 2010]
- 0.0089 mM for 4-hydroxy-3-methoxy-alpha(methylaminomethyl)benzyl alcohol (IC50: 0.0089 mM, monoamine oxidase B); Homo sapiens [Tao 2005]
- 0.009 mM for 2-[1-(4-chlorophenyl)-5-(2,4-dichlorophenyl)-4,5-dihydro-1H-pyrazol-3-yl]phenol (IC50: 0.009 mM, MAO-A); Bos taurus [Chimenti 2006b]
- 0.0094 mM for 2-[1-(4-chlorophenyl)-5-(2-methoxyphenyl)-4,5-dihydro-1H-pyrazol-3-yl]phenol (IC50: 0.0094 mM, MAO-A); Bos taurus [Chimenti 2006b]
- 0.0094 mM for 2-chloro-N-(3-morpholinopropyl)nicotinamide (pH 7.4, 37°C, MAO-A); Rattus norvegicus [Shi 2010]
- 0.0094 mM for 2-methyl-9H-indeno[2,1-d]pyrimidin-9-one (pH 7.4, 37°C); Rattus norvegicus [Carotti 2007]
- 0.009446 mM for 4-(2,4-dichlorophenyl)-2-[2-(4-methylcyclohexylidene)hydrazinyl]-1,3-thiazole (MAO B, pH not specified in the publication, temperature not specified in the publication); Homo sapiens [Chimenti 2010a]
- 0.0095 mM for 2-[1-(4-chlorophenyl)-5-[4-(dimethylamino)phenyl]-4,5-dihydro-1H-pyrazol-3-yl]phenol (IC50: 0.0095 mM, MAO-A); Bos taurus [Chimenti 2006b]
- 0.009612 mM for 2-(2-cycloheptylidenehydrazinyl)-4-(4-methylphenyl)-1,3-thiazole (MAO A, pH not specified in the publication, temperature not specified in the publication); Homo sapiens [Chimenti 2010a]
- 0.00963 mM for 3-butanoyl-1-(butanoyloxy)-2-(thiophen-2-yl)-1H-indole-5,6-dicarbonitrile (pH 7.4, 37°C); Homo sapiens [Chirkova 2018]
- 0.0098 mM for 1,3-diphenyl-4,5-dihydro-1H-pyrazole (IC50: 0.0098 mM, MAO-A); Bos taurus [Chimenti 2006b]
- 0.0098 mM for 3,4-dichloro-N-(2-methyl-1H-indol-5-yl)benzamide (pH 7.4, 37°C, MAO-A); Homo sapiens [Prins 2010]
- 0.00982 mM for 3-acetyl-1-(acetyloxy)-2-(4-methoxyphenyl)-1H-indole-5,6-dicarbonitrile (pH 7.4, 37°C); Homo sapiens [Chirkova 2018]
- 0.00983 mM for (2E)-3-(3-chlorophenyl)-N-(2-methyl-1H-indol-5-yl)prop-2-enamide (pH 7.4, 37°C, MAO-B); Homo sapiens [Prins 2010]
- 0.0099 mM for 3-(4-chlorophenyl)-1-phenyl-4,5-dihydro-1H-pyrazole (IC50: 0.0099 mM, MAO-A); Bos taurus [Chimenti 2006b]
- 0.00991 mM for 2-(methyl[4-[(E)-(prop-2-yn-1-ylimino)methyl]phenyl]amino)ethanol (MAO B, pH not specified in the publication, temperature not specified in the publication); Homo sapiens [Jia 2010]
- 0.01 mM for 3-(2-chlorophenyl)-1-phenyl-4,5-dihydro-1H-pyrazole (IC50: 0.01 mM, MAO-A); Bos taurus [Chimenti 2006b]
- 0.01 mM for 4-(aminomethyl)-N,N'-dibutylpyridine-3,5-diamine dihydrochloride; Rattus norvegicus [Bertini 2005]
- 0.01 mM for moclobemide (isoform MAO-A, pH and temperature not specified in the publication); Rattus norvegicus [Pisani 2013]
- 0.01 mM for N-(2-aminoethyl)-2-(7-[(3-chlorobenzyl)oxy]-2-oxo-2H-chromen-4-yl)acetamide (pH 7.4, temperature not specified in the publication, MAO-B); Rattus norvegicus [Pisani 2009]
- 0.01 mM for N-(3,4-dichlorophenyl)-1-(2-methoxyethyl)-1H-indazole-5-carboxamide (isoform MAO-A, at pH 7.4, temperature not specified in the publication); Rattus norvegicus [Tzvetkov 2017]
- 0.01 mM for N-(3,4-dichlorophenyl)-1-methyl-1H-indazole-5-carboxamide (isoform MAO-A, at pH 7.4, temperature not specified in the publication); Homo sapiens, Rattus norvegicus [Tzvetkov 2017]
- 0.01 mM for N-(3,4-dichlorophenyl)-1H-indazole-5-carboxamide (isoform MAO-A, at pH 7.4, temperature not specified in the publication); Homo sapiens, Rattus norvegicus [Tzvetkov 2017]
- 0.01 mM for N-(3,4-difluorophenyl)-1-methyl-1H-indazole-5-carboxamide (isoform MAO-A, at pH 7.4, temperature not specified in the publication); Homo sapiens, Rattus norvegicus [Tzvetkov 2017]
- 0.01 mM for N-(3,4-difluorophenyl)-1H-indazole-5-carboxamide (isoform MAO-A, at pH 7.4, temperature not specified in the publication); Homo sapiens, Rattus norvegicus [Tzvetkov 2017]
- 0.01 mM for N-(3-chloro-4-fluorophenyl)-1H-indazole-5-carboxamide (isoform MAO-A, at pH 7.4, temperature not specified in the publication); Homo sapiens, Rattus norvegicus [Tzvetkov 2017]
- 0.01 mM for N-butyl-2-(7-[(3-chlorobenzyl)oxy]-2-oxo-2H-chromen-4-yl)-acetamide (pH 7.4, temperature not specified in the publication, MAO-B); Rattus norvegicus [Pisani 2009]
- 0.01 mM for N-butyl-2-(7-[(3-chlorobenzyl)oxy]-2-oxo-2H-chromen-4-yl)-N-methylacetamide (pH 7.4, temperature not specified in the publication, MAO-B); Rattus norvegicus [Pisani 2009]
- 0.01 mM for N-phenyl-1H-indazole-5-carboxamide (isoform MAO-A, at pH 7.4, temperature not specified in the publication); Homo sapiens, Rattus norvegicus [Tzvetkov 2017]
- 0.01028 mM for 2-(2-cycloheptylidenehydrazinyl)-4-(4-fluorophenyl)-1,3-thiazole (MAO A, pH not specified in the publication, temperature not specified in the publication); Homo sapiens [Chimenti 2010a]
- 0.01062 mM for 2-chloro-5-[(E)-(prop-2-yn-1-ylimino)methyl]phenol (MAO B, pH not specified in the publication, temperature not specified in the publication); Homo sapiens [Jia 2010]
- 0.011 mM for 2-(2,4-dioxo-1,3-thiazolidin-5-yl)-N-(3-hydroxyphenyl)acetamide (MAO-B, pH not specified in the publication, temperature not specified in the publication); Homo sapiens [Geldenhuys 2010]
- 0.0116 mM for benzoic acid 2-oxo-2,3-dihydro-benzofuran-5-yl ester (pH 7.4, 37°C, MAO-A); Homo sapiens [Prins 2010]
- 0.01196 mM for 2-(2-cyclohexylidenehydrazinyl)-4-(4-methoxyphenyl)-1,3-thiazole (MAO B, pH not specified in the publication, temperature not specified in the publication); Homo sapiens [Chimenti 2010a]
- 0.012 mM for 5-chloro-6-hydroxy-N-(3-morpholinopropyl)nicotinamide (pH 7.4, 37°C, MAO-A); Rattus norvegicus [Shi 2010]
- 0.012 mM for 6,11-dihydro-5H-benzo[a]carbazole (pH 7.4, 37°C); Rattus norvegicus [Carotti 2007]
- 0.0125 mM for (E)-cinnamic acid 2-oxo-2,3-dihydro-benzofuran-5-yl ester (pH 7.4, 37°C, MAO-A); Homo sapiens [Prins 2010]
- 0.0125 mM for 1-hydroxy-3-(4-methoxybenzoyl)-1H-indole-5,6-dicarboxylic acid (pH 7.4, 37°C); Homo sapiens [Chirkova 2018]
- 0.0125 mM for 3-(4-methoxyphenyl)-1-phenyl-4,5-dihydro-1H-pyrazole (IC50: 0.0125 mM, MAO-B); Bos taurus [Chimenti 2006b]
- 0.013 mM for (5Z)-5-(quinoxalin-6-ylmethylidene)-1,3-thiazolidine-2,4-dione (MAO-B, pH not specified in the publication, temperature not specified in the publication); Homo sapiens [Geldenhuys 2010]
- 0.013 mM for 2-[1-(4-chlorophenyl)-5-(3-nitrophenyl)-4,5-dihydro-1H-pyrazol-3-yl]phenol (IC50: 0.013 mM, MAO-A); Bos taurus [Chimenti 2006b]
- 0.013 mM for 2-phenyl-9H-indeno[2,1-d]pyrimidine (pH 7.4, 37°C); Rattus norvegicus [Carotti 2007]
- 0.01313 mM for 4-(4-chlorophenyl)-2-[(2E)-2-(2-methylcyclohexylidene)hydrazinyl]-1,3-thiazole (MAO B, pH not specified in the publication, temperature not specified in the publication); Homo sapiens [Chimenti 2010a]
- 0.01339 mM for 5-(4-bromophenyl)-3-(4-fluorophenyl)-N-methyl-4,5-dihydro-1H-pyrazole-1-carbothioamide (isoform MAO-A, at pH 7.6 and 37°C); Rattus norvegicus [Koc 2014]
- 0.0134 mM for 4-hydroxy-3-methoxy-alpha(methylaminomethyl)benzyl alcohol (IC50: 0.0134 mM, monoamine oxidase A); Homo sapiens [Tao 2005]
- 0.0135 mM for 1-hydroxy-3-propanoyl-2-(thiophen-2-yl)-1H-indole-5,6-dicarbonitrile (pH 7.4, 37°C); Homo sapiens [Chirkova 2018]
- 0.0135 mM for 3-benzoyl-1-hydroxy-1H-indole-5,6-dicarboxylic acid (pH 7.4, 37°C); Homo sapiens [Chirkova 2018]
- 0.0135 mM for 7-[(3-fluorobenzyl)oxy]-4-[(methylamino)methyl]-2H-chromen-2-one (pH 7.4, temperature not specified in the publication, MAO-A); Rattus norvegicus [Pisani 2009]
- 0.0137 mM for 1-(N-methylthiocarbamoyl)-3-(4-methoxyphenyl)-4,5-dihydropyrazole (pH 7.4, 37°C, recombinant MAO-B); Homo sapiens [Maccioni 2010]
- 0.0138 mM for 3-benzoyl-1-hydroxypyrrolo[3,4-f]indole-5,7(1H,6H)-dione (pH 7.4, 37°C); Homo sapiens [Chirkova 2018]
- 0.0139 mM for 1-hydroxy-2-(4-methylphenyl)-3-propanoyl-1H-indole-5,6-dicarbonitrile (pH 7.4, 37°C); Homo sapiens [Chirkova 2018]
- 0.0141 mM for (4Z)-1-benzyl-4-[(2E)-[(2-chlorophenyl)methylidene]hydrazinylidene]-3,4-dihydro-2lambda6,1-benzothiazine-2,2(1H)-dione (pH and temperature not specified in the publication); Homo sapiens [Ahmad 2018]
- 0.01485 mM for 2-(2-cycloheptylidenehydrazinyl)-4-phenyl-1,3-thiazole (MAO A, pH not specified in the publication, temperature not specified in the publication); Homo sapiens [Chimenti 2010a]
- 0.015 mM for (+)-6-hydroxytrypargine (pH 7.4, 37°C, MAO-B); Homo sapiens [Saidemberg 2009]
- 0.015 mM for 6-fluoro-N-(2-morpholinoethyl)nicotinamide (pH 7.4, 37°C, MAO-A); Rattus norvegicus [Shi 2010]
- 0.01522 mM for 4-(4-chlorophenyl)-2-[2-(4-methylcyclohexylidene)hydrazinyl]-1,3-thiazole (MAO A, pH not specified in the publication, temperature not specified in the publication); Homo sapiens [Chimenti 2010a]
- 0.0154 mM for 7-(benzyloxy)-4-[(methylamino)methyl]-2H-chromen-2-one (pH 7.4, temperature not specified in the publication, MAO-A); Rattus norvegicus [Pisani 2009]
- 0.0155 mM for (4Z)-4-[(2E)-[1-(2-aminophenyl)ethylidene]hydrazinylidene]-1-benzyl-3,4-dihydro-2lambda6,1-benzothiazine-2,2(1H)-dione (pH and temperature not specified in the publication); Homo sapiens [Ahmad 2018]
- 0.0155 mM for 1-thiocarbamoyl-3-(4-methoxyphenyl)-4,5-dihydropyrazole (pH 7.4, 37°C, recombinant MAO-B); Homo sapiens [Maccioni 2010]
- 0.0157 mM for 1-methoxy-5,7-dioxo-2-(thiophen-2-yl)-1,2,3,5,6,7-hexahydropyrrolo[3,4-f]indole-3-carbaldehyde (pH 7.4, 37°C); Homo sapiens [Chirkova 2018]
- 0.0157 mM for 3-acetyl-1-hydroxy-2-(4-methoxyphenyl)-1H-indole-5,6-dicarbonitrile (pH 7.4, 37°C); Homo sapiens [Chirkova 2018]
- 0.0158 mM for 4-[[(4-oxo-3,4-dihydroquinazolin-6-yl)oxy]methyl]benzonitrile (pH and temperature not specified in the publication); Homo sapiens [Qhobosheane 2019]
- 0.0166 mM for 1-hydroxy-3-propanoyl-2-(thiophen-2-yl)-1H-indole-5,6-dicarbonitrile (pH 7.4, 37°C); Homo sapiens [Chirkova 2018]
- 0.01665 mM for (1E,2E)-3-(furan-2-yl)-N-(prop-2-yn-1-yl)prop-2-en-1-imine (MAO A, pH not specified in the publication, temperature not specified in the publication); Homo sapiens [Jia 2010]
- 0.0167 mM for 2-phenyl-9H-indeno[2,1-d]pyrimidine (pH 7.4, 37°C); Rattus norvegicus [Carotti 2007]
- 0.0168 mM for 1-(N-methylthiocarbamoyl)-3-(4-methylphenyl)-4,5-dihydropyrazole (pH 7.4, 37°C, recombinant MAO-B); Homo sapiens [Maccioni 2010]
- 0.017 mM for 3-(3,4-dimethoxyphenyl)-1-phenyl-4,5-dihydro-1H-pyrazole (IC50: 0.017 mM, MAO-B); Bos taurus [Chimenti 2006b]
- 0.01785 mM for 2-(2-cycloheptylidenehydrazinyl)-4-(4-nitrophenyl)-1,3-thiazole (MAO A, pH not specified in the publication, temperature not specified in the publication); Homo sapiens [Chimenti 2010a]
- 0.0179 mM for 1-hydroxy-2-(4-methylphenyl)-3-propanoyl-1H-indole-5,6-dicarbonitrile (pH 7.4, 37°C); Homo sapiens [Chirkova 2018]
- 0.018 mM for 2-phenyl-5H-indeno[1,2-d]pyrimidine (pH 7.4, 37°C); Rattus norvegicus [Carotti 2007]
- 0.018 mM for 3-acetyl-1-hydroxy-2-(thiophen-2-yl)-1H-indole-5,6-dicarbonitrile (pH 7.4, 37°C); Homo sapiens [Chirkova 2018]
- 0.018 mM for safinamide (isoform MAO-B, at pH 7.4, temperature not specified in the publication); Rattus norvegicus [Tzvetkov 2017]
- 0.0181 mM for 1-thiocarbamoyl-3-(4-methylphenyl)-4,5-dihydropyrazole (pH 7.4, 37°C, recombinant MAO-B); Homo sapiens [Maccioni 2010]
- 0.0187 mM for malvidin (pH not specified in the publication, temperature not specified in the publication, MAO-B); Homo sapiens [Dreiseitel 2009]
- 0.01876 mM for (2E)-1-(2-hydroxy-4-[(3-methylbut-2-en-1-yl)oxy]phenyl)-3-phenylprop-2-en-1-one (pH 7.4, 37°C, MAO-B); Homo sapiens [Chimenti 2009b]
- 0.01882 mM for (2E)-N-(2-methyl-1H-indol-5-yl)-3-phenylprop-2-enamide (pH 7.4, 37°C, MAO-B); Homo sapiens [Prins 2010]
- 0.019 mM for 2-(1-acetyl-4,5-dihydro-1H-pyrazol-3-yl)phenol (IC50: 0.019 mM, MAO-B); Bos taurus [Chimenti 2006b]
- 0.019 mM for 2-[1-acetyl-5-(2-methylphenyl)-4,5-dihydro-1H-pyrazol-3-yl]phenol (IC50: 0.019 mM, MAO-B); Bos taurus [Chimenti 2006b]
- 0.019 mM for 4-[1-acetyl-5-(3-methylphenyl)-4,5-dihydro-1H-pyrazol-3-yl]phenol (IC50: 0.019 mM, MAO-B); Bos taurus [Chimenti 2006b]
- 0.0191 mM for 3-butanoyl-1-(butanoyloxy)-2-(4-methylphenyl)-1H-indole-5,6-dicarbonitrile (pH 7.4, 37°C); Homo sapiens [Chirkova 2018]
- 0.0195 mM for 4-(2,4-difluorophenyl)-2-[2-(4-methylcyclohexylidene)hydrazinyl]-1,3-thiazole (MAO A, pH not specified in the publication, temperature not specified in the publication); Homo sapiens [Chimenti 2010a]
- 0.0199 mM for 5-(4-chlorophenyl)-N-cyclopropyl-3-(4-fluorophenyl)-4,5-dihydro-1H-pyrazole-1-carbothioamide (isoform MAO-A, at pH 7.6 and 37°C); Rattus norvegicus [Koc 2014]
- 0.02 mM for (2-methylprop-2-en-1-yl)hydrazine; Homo sapiens [Dunkel 2008]
- 0.02 mM for 1-acetyl-3-(4-methylphenyl)-4,5-dihydro-1H-pyrazole (IC50: 0.02 mM, MAO-B); Bos taurus [Chimenti 2006b]
- 0.02 mM for 4-(aminomethyl)-N,N'-dibutylpyridine-3,5-diamine dihydrochloride; Rattus norvegicus [Bertini 2005]
- 0.02 mM for 4-[1-acetyl-5-(2,4-dimethoxyphenyl)-4,5-dihydro-1H-pyrazol-3-yl]phenol (IC50: 0.02 mM, MAO-B); Bos taurus [Chimenti 2006b]

References:
[Tao 2005] Tao, G.; Irie, Y.; Li, D.J.; Keung, W.M. Eugenol and its structural analogs inhibit monoamine oxidase A and exhibit antidepressant-like activity (2005), Bioorg. Med. Chem., 13, 4777-4788.
[Chimenti 2006b] Chimenti, F.; Bolasco, A.; Manna, F.; Secci, D.; Chimenti, P.; Granese, A.; Befani, O.; Turini, P.; Cirilli, R.; La Torre, F.; Alcaro, S.; Ortuso, F.; Langer, T. Synthesis, biological evaluation and 3D-QSAR of 1,3,5-trisubstituted-4,5-dihydro-(1H)-pyrazole derivatives as potent and highly selective monoamine oxidase A inhibitors (2006), Curr. Med. Chem., 13, 1411-1428.
[Bertini 2005] Bertini, V.; Buffoni, F.; Ignesti, G.; Picci, N.; Trombino, S.; Iemma, F.; Alfei, S.; Pocci, M.; Lucchesini, F.; De Munno, A. Alkylamino derivatives of 4-aminomethylpyridine as inhibitors of copper-containing amine oxidases (2005), J. Med. Chem., 48, 664-670.
[Palaska 2008] Palaska, E.; Aydin, F.; Ucar, G.; Erol, D. Synthesis and monoamine oxidase inhibitory activities of 1-thiocarbamoyl-3,5-diphenyl-4,5-dihydro-1H-pyrazole derivatives (2008), Arch. Pharm., 341, 209-215.
[Dunkel 2008] Dunkel, P.; Gelain, A.; Barlocco, D.; Haider, N.; Gyires, K.; Sperlagh, B.; Magyar, K.; Maccioni, E.; Fadda, A.; Matyus, P. Semicarbazide-sensitive amine oxidase/vascular adhesion protein 1: recent developments concerning substrates and inhibitors of a promising therapeutic target (2008), Curr. Med. Chem., 15, 1827-1839.
[Carotti 2007] Carotti, A.; Catto, M.; Leonetti, F.; Campagna, F.; Soto-Otero, R.; Mendez-Alvarez, E.; Thull, U.; Testa, B.; Altomare, C. Synthesis and monoamine oxidase inhibitory activity of new pyridazine-, pyrimidine- and 1,2,4-triazine-containing tricyclic derivatives (2007), J. Med. Chem., 50, 5364-5371.
[Sunal 2007] Sunal, S.G.; Yabanoglu, S.; Yesilada, A.; Ucar, G. Monoamine oxidase inhibitory activities of novel 3,4-dihydroquinolin-(1H)-2-one derivatives (2007), J. Neural Transm., 114, 717-719.
[Van der Walt 2009] Van der Walt, E.M.; Milczek, E.M.; Malan, S.F.; Edmondson, D.E.; Castagnoli, N.; Bergh, J.J.; Petzer, J.P. Inhibition of monoamine oxidase by (E)-styrylisatin analogues (2009), Bioorg. Med. Chem. Lett., 19, 2509-2513.
[Saidemberg 2009] Saidemberg, D.M.; Ferreira, M.A.; Takahashi, T.N.; Gomes, P.C.; Cesar-Tognoli, L.M.; da Silva-Filho, L.C.; Tormena, C.F.; da Silva, G.V.; Palma, M.S. Monoamine oxidase inhibitory activities of indolylalkaloid toxins from the venom of the colonial spider Parawixia bistriata: functional characterization of PwTX-I (2009), Toxicon, 54, 717-724.
[Jia 2010] Jia, Z.; Wei, S.; Zhu, Q. Monoamine oxidase inhibitors: benzylidene-prop-2-ynyl-amines analogues (2010), Biol. Pharm. Bull., 33, 725-728.
[Alcaro 2010] Alcaro, S.; Gaspar, A.; Ortuso, F.; Milhazes, N.; Orallo, F.; Uriarte, E.; Yanez, M.; Borges, F. Chromone-2- and -3-carboxylic acids inhibit differently monoamine oxidases A and B (2010), Bioorg. Med. Chem. Lett., 20, 2709-2712.
[Geldenhuys 2010] Geldenhuys, W.J.; Darvesh, A.S.; Funk, M.O.; Van der Schyf, C.J.; Carroll, R.T. Identification of novel monoamine oxidase B inhibitors by structure-based virtual screening (2010), Bioorg. Med. Chem. Lett., 20, 5295-5298.
[Goekhan-Kelekci 2009] Goekhan-Kelekci, N.; Simsek, O.O.; Ercan, A.; Yelekci, K.; Sahin, Z.S.; I?ik, S.; Ucar, G.; Bilgin, A.A. Synthesis and molecular modeling of some novel hexahydroindazole derivatives as potent monoamine oxidase inhibitors (2009), Bioorg. Med. Chem., 17, 6761-6772.
[Strydom 2010] Strydom, B.; Malan, S.F.; Castagnoli, N.; Bergh, J.J.; Petzer, J.P. Inhibition of monoamine oxidase by 8-benzyloxycaffeine analogues (2010), Bioorg. Med. Chem., 18, 1018-1028.
[Shi 2010] Shi, L.; Yang, Y.; Li, Z.L.; Zhu, Z.W.; Liu, C.H.; Zhu, H.L. Design of novel nicotinamides as potent and selective monoamine oxidase a inhibitors (2010), Bioorg. Med. Chem., 18, 1659-1664.
[Chimenti 2010a] Chimenti, F.; Secci, D.; Bolasco, A.; Chimenti, P.; Granese, A.; Carradori, S.; Maccioni, E.; Cardia, M.C.; Yanez, M.; Orallo, F.; Alcaro, S.; Ortuso, F.; Cirilli, R.; Ferretti, R.; Distinto, S.; Kirchmair, J.; Langer, T. Synthesis, semipreparative HPLC separation, biological evaluation, and 3D-QSAR of hydrazothiazole derivatives as human monoamine oxidase B inhibitors (2010), Bioorg. Med. Chem., 18, 5063-5070.
[Chimenti 2010b] Chimenti, F.; Bolasco, A.; Secci, D.; Chimenti, P.; Granese, A.; Carradori, S.; Yanez, M.; Orallo, F.; Ortuso, F.; Alcaro, S. Investigations on the 2-thiazolylhydrazyne scaffold: synthesis and molecular modeling of selective human monoamine oxidase inhibitors (2010), Bioorg. Med. Chem., 18, 5715-5723.
[Prins 2010] Prins, L.H.; Petzer, J.P.; Malan, S.F. Inhibition of monoamine oxidase by indole and benzofuran derivatives (2010), Eur. J. Med. Chem., 45, 4458-4466.
[Maccioni 2010] Maccioni, E.; Alcaro, S.; Orallo, F.; Cardia, M.C.; Distinto, S.; Costa, G.; Yanez, M.; Sanna, M.L.; Vigo, S.; Meleddu, R.; Secci, D. Synthesis of new 3-aryl-4,5-dihydropyrazole-1-carbothioamide derivatives. An investigation on their ability to inhibit monoamine oxidase (2010), Eur. J. Med. Chem., 45, 4490-4498.
[Chimenti 2009b] Chimenti, F.; Fioravanti, R.; Bolasco, A.; Chimenti, P.; Secci, D.; Rossi, F.; Yanez, M.; Orallo, F.; Ortuso, F.; Alcaro, S. Chalcones: a valid scaffold for monoamine oxidases inhibitors (2009), J. Med. Chem., 52, 2818-2824.
[Pisani 2009] Pisani, L.; Muncipinto, G.; Miscioscia, T.F.; Nicolotti, O.; Leonetti, F.; Catto, M.; Caccia, C.; Salvati, P.; Soto-Otero, R.; Mendez-Alvarez, E.; Passeleu, C.; Carotti, A. Discovery of a novel class of potent coumarin monoamine oxidase B inhibitors: development and biopharmacological profiling of 7-[(3-chlorobenzyl)oxy]-4-[(methylamino)methyl]-2H-chromen-2-one methanesulfonate (NW-1772) as a highly potent, selective, revers (2009), J. Med. Chem., 52, 6685-6706.
[Dreiseitel 2009] Dreiseitel, A.; Korte, G.; Schreier, P.; Oehme, A.; Locher, S.; Domani, M.; Hajak, G.; Sand, P.G. Berry anthocyanins and their aglycons inhibit monoamine oxidases A and B (2009), Pharmacol. Res., 59, 306-311.
[Pisani 2013] Pisani, L.; Barletta, M.; Soto-Otero, R.; Nicolotti, O.; Mendez-Alvarez, E.; Catto, M.; Introcaso, A.; Stefanachi, A.; Cellamare, S.; Altomare, C.; Carotti, A. Discovery, biological evaluation, and structure-activity and -selectivity relationships of 6'-substituted (E)-2-(benzofuran-3(2H)-ylidene)-N-methylacetamides, a novel class of potent and selective monoamine oxidase inhibitors (2013), J. Med. Chem., 56, 2651-2664.
[Koc 2014] Koc, G.?.; Tan, O.U.; Ucar, G.; Yildirim, E.; Erol, K.; Palaska, E. Synthesis and monoamine oxidase inhibitory activities of some 3-(4-fluorophenyl)-5-aryl-n-substituted-4,5-dihydro-(1H)-pyrazole-1-carbothioamide derivatives (2014), Drug Res., 64, 591-598 .
[Tzvetkov 2017] Tzvetkov, N.T.; Stammler, H.G.; Neumann, B.; Hristova, S.; Antonov, L.; Gastreich, M. Crystal structures, binding interactions, and ADME evaluation of brain penetrant N-substituted indazole-5-carboxamides as subnanomolar, selective monoamine oxidase B and dual MAO-A/B inhibitors (2017), Eur. J. Med. Chem., 127, 470-492 .
[Qazi 2021] Qazi, S.; Naz, A.; Hameed, A.; Osra, F.; Jalil, S.; Iqbal, J.; Shah, S.; Mirza, A. Semicarbazones, thiosemicarbazone, thiazole and oxazole analogues as monoamine oxidase inhibitors Synthesis, characterization, biological evaluation, molecular docking, and kinetic studies (2021), Bioorg. Chem., 115, 116165 .
[Ahmad 2018] Ahmad, S.; Zaib, S.; Jalil, S.; Shafiq, M.; Ahmad, M.; Sultan, S.; Iqbal, M.; Aslam, S.; Iqbal, J. Synthesis, characterization, monoamine oxidase inhibition, molecular docking and dynamic simulations of novel 2,1-benzothiazine-2,2-dioxide derivatives (2018), Bioorg. Chem., 80, 498-510 .
[Qhobosheane 2019] Qhobosheane, M.; Legoabe, L.; Petzer, A.; Petzer, J. The monoamine oxidase inhibition properties of C6-mono- and N3/C6-disubstituted derivatives of 4(3H)-quinazolinone (2019), Bioorg. Chem., 85, 60-65 .
[Chirkova 2018] Chirkova, Z.; Kabanova, M.; Filimonov, S.; Abramov, I.; Petzer, A.; Engelbrecht, I.; Petzer, J.; Yu Suponitsky, K.; Veselovsky, A. An investigation of the monoamine oxidase inhibition properties of pyrrolo[3,4-f]indole-5,7-dione and indole-5,6-dicarbonitrile derivatives (2018), Drug Dev. Res., 79, 81-93 .
[Yang 2017] Yang, D.; Wang, R.; Zhu, J.; Cao, Q.; Qin, J.; Zhu, H.; Qian, S. Synthesis, crystal structures, molecular docking, vitro monoamine oxidase-B inhibitory activity of transition metal complexes with 2-{4-[bis (4-fluorophenyl)methyl]piperazin-1-yl} acetic acid (2017), J. Mol. Struct., 1128, 493-498 .